# Saruparib (USAN/INN)
KEGG drug D12981

Properties
  Formula: C22H26N6O2
  Exact mass: 406.2117
  Mol weight: 406.48

Efficacy
  Antineoplastic, PARP1 inhibitor

Targets
  PARP1

Pathways of the targets
  Base excision repair (hsa03410)
  NF-kappa B signaling pathway (hsa04064)
  Apoptosis (hsa04210)
  Necroptosis (hsa04217)

Class
  Antineoplastic
  DG02942  PARP inhibitor

Classification
  Drug groups > Antineoplastic > DG02942  PARP inhibitor
  Target-based classification of drugs > Enzymes > Transferases (EC2) > Pentosyltransferases > PARP1

Comment
  Treatment of advanced solid tumors

Cross-references
  CAS: 2589531-76-8
  PubChem: 504099497
